Flagellin (fliC, b1923, UniProt P04949)

Organism: Escherichia coli K-12 MG1655
General function: bacterial-type flagellum-dependent cell motility
Specific function: Flagellin is the subunit protein which polymerizes to form the filaments of bacterial flagella.

Gene Ontology:
Function: bacterial-type flagellum filament; bacterial-type flagellum-dependent cell motility; extracellular region; structural molecule activity